Automatic matches of the figure's words to Homo sapiens gene names (unchecked): BAX, BCL2, NOS3, ENO4, GABPA, NFE2L2, HMOX1, SOD1, SOD2, SOD3, SGSM3, NOS1

Caption: Mechanistic scheme showing how quercetin alleviates radiation-induced erectile dysfunction by modulating oxidative stress and apoptosis via activation of the Nrf2/HO-1 pathway
Paper: Quercetin alleviates radiation-induced erectile dysfunction by modulating oxidative stress and apoptosis through the Nrf2/HO-1 pathway. Hongyu Liu, et al. Eur J Med Res. 2026;31(NA). PMC12952099, F8
Pathway figure: Quercetin alleviates radiation-induced erectile dysfunction by modulating oxidative stress and apoptosis through the Nrf2/HO-1 pathway
